MNXR164051: 2-hydroxyflavanone C-glucosyltransferase

Reaction: UDP + H(+) + nothofagin = UDP-alpha-D-glucose + phloretin
Mass and charge balanced.
Compounds:
- UDP (MNXM1102128; chebi:58223), C9H11N2O12P2, charge -3, SMILES O=C1C=CN([C@@H]2O[C@H](COP(=O)([O-])OP(=O)([O-])[O-])[C@@H](O)[C@H]2O)C(=O)N1
- H(+) (MNXM1; mnx:PROTON), H, charge 1, SMILES [H+]
- nothofagin (MNXM64992; metacycM:CPD-20010), C21H24O10, charge 0, SMILES O=C(CCC1=CC=C(O)C=C1)C1=C(O)C([C@@H]2O[C@H](CO)[C@@H](O)[C@H](O)[C@H]2O)=C(O)C=C1O
- UDP-alpha-D-glucose (MNXM1364019; chebi:58885), C15H22N2O17P2, charge -2, SMILES O=C1C=CN([C@@H]2O[C@H](COP(=O)([O-])OP(=O)([O-])O[C@H]3O[C@H](CO)[C@@H](O)[C@H](O)[C@H]3O)[C@@H](O)[C@H]2O)C(=O)N1
- phloretin (MNXM3336; chebi:17276), C15H14O5, charge 0, SMILES O=C(CCC1=CC=C(O)C=C1)C1=C(O)C=C(O)C=C1O
EC numbers: 2.4.1.360 (2-hydroxyflavanone C-glucosyltransferase)

The same reaction in each source database:
- MetaCyc RXN-18724: UDP-alpha-D-glucose + phloretin => nothofagin + UDP + H+
- ModelSEED rxn45769: UDP-glucose + Phloretin = UDP + 3'-C-glucosylphloretin
